# SLC12A1
Organism: Homo sapiens
Protein name: Solute carrier family 12 member 1

Ligands in cell-cell communication lists:
Ethacrynic acid: listed by MetaLinksDB; metabolite inhibition; score 852